Pathway figure: Three main pathways for the biosynthesis of 3-hydroxypropionic acid from glucose
Paper: Directed Evolution
of Branched-Chain α‑Keto
Acid Decarboxylase for 3‑Hydroxypropionic Acid Production in Escherichia coli via Oxaloacetate. Chuang Wang, et al. ACS Synth Biol. 2025 Aug 15;14(9). PMC12455653, F1

Caption: (A) Three main pathways for the biosynthesis of 3-hydroxypropionic acid from glucose. The oxaloacetate pathway in the left panel is used in this study. ppc: encoding phosphoenolpyruvate carboxylase, pyc: encoding pyruvate carboxylase, ydfG: encoding 3-hydroxy acid dehydrogenase, HIBADH: encoding 3-hydroxyisobutyrate dehydrogenase, KdcA: encoding branched-chain α-ketoacid decarboxylase. (B) The growth selection system that was used for the directed evolution of KdcA. β-alanine is expected to be produced from oxaloacetate by introducing exogenous enzymes KdcA and BAPAT, and the resulting β-alanine restores cell growth of the BL21­(DE3) ΔpanD strain. (C) General procedure for improving the KdcA enzyme through growth-based directed evolution
